Organism: Homo sapiens
Specific function: Facilitative glucose transporter. Probably a neuronal glucose transporter.

Gene Ontology
Biological process: L-ascorbic acid metabolic process
Cellular component: integral to membrane; plasma membrane
Molecular function: glucose transmembrane transporter activity

Protein: Solute carrier family 2, facilitated glucose transporter member 3 (gene SLC2A3, UniProt P11169, HMDBP11764, locus 12p13.3); also called Glucose transporter type 3, brain, GLUT-3